PTPRS
Type: protein
Organism: Homo sapiens
Identifier: Q13332
Protein name: Receptor-type tyrosine-protein phosphatase S

Targets:
1. PTPRS up-regulates Synaptic_plasticity (phenotype) (indirect). PMID 27225731
2. PTPRS down-regulates the activity of EGFR by dephosphorylation. PMID 12018405